Relations of Homo sapiens BAZ2A in PhosphoSitePlus, through Pathway Commons

BAZ2A has its phosphorylation controlled by CDK2 [PMID 18847512, 19413330, 19651622, 19664995, 20068231, 20363803 and 10 more].